# CXCL2 (GRO-b)
Organism: Homo sapiens

Receptors in cell-cell communication lists:
- CXCR2 (C-X-C chemokine receptor type 2): listed by Kirouac 2010